Relations of Homo sapiens SERPINI1 in Comparative Toxicogenomics Database, through Pathway Commons
Gene-to-gene relations here were derived automatically, often by joining two papers through a shared chemical. They need not mean that one gene acts on the other.

SERPINI1 has its expression controlled by NOG [PMID 27188386]; PPARA [PMID 19710929]; TGFB1 [PMID 30165855].
SERPINI1 is affected by (-)-demecolcine [PMID 23649840]; 17beta-estradiol [PMID 30165855, 31614463]; 4-hydroxynon-2-enal [PMID 12419474]; 5-fluorouracil [PMID 24737281]; 8-Br-cAMP [PMID 22079614]; BKM120 [PMID 36139627]; Lactic Acid [PMID 30851411]; N(alpha)-methyl-L-tryptophan [PMID 31054353]; aflatoxin B1 [PMID 27153756]; all-trans-retinoic acid [PMID 21934132]; atrazine [PMID 22378314, 31315571]; belinostat [PMID 26272509, 27188386]; bis(2-ethylhexyl) phthalate [PMID 31163220]; cadmium atom [PMID 35301059]; calcitriol [PMID 21592394]; copper(II) sulfate [PMID 19549813]; cyclosporin A [PMID 20106945, 25562108, 27989131]; dicrotophos [PMID 28302478]; dorsomorphin [PMID 27188386]; doxorubicin [PMID 29803840]; lead(0) [PMID 28903495]; mercury dibromide [PMID 26272509, 27188386]; methyl methanesulfonate [PMID 23649840]; methylarsonous acid [PMID 23487506]; nickel atom [PMID 24768652, 25583101].
SERPINI1 is affected by paracetamol [PMID 21420995, 29067470, 33387578]; phenethyl isothiocyanate [PMID 26678675]; phenylmercury acetate [PMID 26272509, 27188386]; pirinixic acid [PMID 19710929]; quercetin [PMID 21632981]; rotenone [PMID 29955902]; sarin [PMID 19522546]; silicon dioxide [PMID 25895662]; sotorasib [PMID 36139627]; succimer [PMID 26378955]; sunitinib [PMID 31533062]; testosterone [PMID 21592394]; trametinib [PMID 36139627]; trichostatin A [PMID 24935251, 28542535]; triclosan [PMID 29596926, 30510588]; urethane [PMID 28818685]; valproic acid [PMID 19101580, 23179753, 24383497, 24935251, 25979313, 26272509 and 3 more]; vorinostat [PMID 27188386].